Nlrp6: innate immunity interactions
Curated in InnateDB. Organism: Mus musculus.

Nlrp6 interacts with DHX15 (physical association). anti tag coimmunoprecipitation, epithelial cell, embryonic kidney cell line, PMID 26494172
Nlrp6 interacts with Dhx15 (physical association). anti bait coimmunoprecipitation, intestinal epithelial cell, intestine, PMID 26494172
Nlrp6 interacts with MAVS (physical association). anti tag coimmunoprecipitation, epithelial cell, embryonic kidney cell line, PMID 26494172